Pathway figure: Differential gene expression in human tissue resident regulatory T cells from lung, colon, and blood
Paper: Differential gene expression in human tissue resident regulatory T cells from lung, colon, and blood. Magdalena Niedzielska, et al. Oncotarget. 2018 Nov 16;9(90):36166-36184. PMC6281418, F7
Automatic matches of the figure's words to Homo sapiens gene names (unchecked): AXIN2, MYC, WNT7A, EGFR, WNT3A, WNT2, JUN, PTOS2, WNT1
Automatic matches of the figure's words to Mus musculus gene names (unchecked): Axin2, Myc, Wnt7a, Egfr, Wnt3a, Wnt2, Jun, Wnt1

Caption: Several Wnt pathways were enriched in lung tissue Tregs. The pathway genes were extracted from Pathway Studio® and reduced to the key genes that were differentially expressed between Tregs and Tconv cells in lung tissue (highlighted with green shading).
